Curated chemical-gene interactions, Comparative Toxicogenomics Database
Organism: Spodoptera litura

The compound results in increased expression of mRNA:
- CSP1, CSP11, CSP12, CSP13, CSP18, CSP19, CSP20, CSP3, CSP4, CSP5, GOBP1, OBP1, OBP10, OBP11, OBP12, OBP15, OBP17, OBP2, OBP3, OBP49A, OBP7, OBP73A, OBP9, PBP3 (PMID 29198202)
- GSTE1, GSTE10, GSTE3, GSTO2, GSTS5 (PMID 25641855)

The compound results in decreased expression of mRNA:
- CSP7, OBP28A, OBP5 (PMID 29198202)

Interactions in context:
- CSP18 mRNA results in decreased susceptibility to the compound (PMID 29198202)
- Acetylcysteine inhibits the reaction [the compound results in increased expression of GSTE1 mRNA] (PMID 29749087)
- OBP9 mRNA results in decreased susceptibility to the compound (PMID 29198202)

Effects on cell and tissue processes:
- [[[the compound results in decreased response to insecticide] which results in decreased susceptibility to the compound] which results in increased positive regulation of transferase activity] which results in increased glutathione transferase activity, in Tissues (PMID 25641855)
- the compound results in decreased larval development (PMID 30057645)
- [ligustilide results in decreased susceptibility to the compound] which results in increased larval development (PMID 30057645)
- [[the compound results in decreased response to insecticide] which results in decreased susceptibility to the compound] which results in increased lipid oxidation, in Tissues (PMID 25641855)
- [[[the compound results in decreased response to insecticide] which results in decreased susceptibility to the compound] which results in increased lipid oxidation] which results in increased abundance of Malondialdehyde, in Tissues (PMID 25641855)
- the compound results in increased positive regulation of peroxidase activity, in Ovary, Cell Line (PMID 29749087)
- the compound results in increased positive regulation of reactive oxygen species biosynthetic process, in Ovary, Cell Line (PMID 29749087)
- the compound results in increased positive regulation of transcription from RNA polymerase II promoter in response to reactive oxygen species, in Ovary, Cell Line (PMID 29749087)
- [[the compound results in decreased response to insecticide] which results in decreased susceptibility to the compound] which results in increased positive regulation of transferase activity, in Tissues (PMID 25641855)
- the compound results in decreased response to insecticide, in Tissues (PMID 25641855)
- [the compound results in decreased response to insecticide] which results in decreased susceptibility to the compound, in Tissues (PMID 25641855)
- [[the compound results in decreased response to insecticide] which results in decreased susceptibility to the compound] which results in increased expression of GFZF mRNA, in Tissues (PMID 25641855)
- [[the compound results in decreased response to insecticide] which results in decreased susceptibility to the compound] which results in increased expression of GSTD1 mRNA, in Tissues (PMID 25641855)
- [[the compound results in decreased response to insecticide] which results in decreased susceptibility to the compound] which results in increased expression of GSTD3 mRNA, in Tissues (PMID 25641855)
- [[the compound results in decreased response to insecticide] which results in decreased susceptibility to the compound] which results in increased expression of GSTD4 mRNA, in Tissues (PMID 25641855)
- [[the compound results in decreased response to insecticide] which results in decreased susceptibility to the compound] which results in increased expression of GSTE12 mRNA, in Tissues (PMID 25641855)
- [[the compound results in decreased response to insecticide] which results in decreased susceptibility to the compound] which results in increased expression of GSTE13 mRNA, in Tissues (PMID 25641855)
- [[the compound results in decreased response to insecticide] which results in decreased susceptibility to the compound] which results in increased expression of GSTO1 mRNA, in Tissues (PMID 25641855)
- [[the compound results in decreased response to insecticide] which results in decreased susceptibility to the compound] which results in increased expression of GSTZ2 mRNA, in Tissues (PMID 25641855)
- [the compound results in decreased response to insecticide] which results in increased susceptibility to the compound, in Tissues (PMID 25641855)
- [[the compound results in decreased response to insecticide] which results in increased susceptibility to the compound] which results in increased expression of GSTE13 mRNA, in Tissues (PMID 25641855)
- [[the compound results in decreased response to insecticide] which results in increased susceptibility to the compound] which results in increased expression of GSTT1 mRNA, in Tissues (PMID 25641855)
- [[the compound results in decreased response to insecticide] which results in increased susceptibility to the compound] which results in increased expression of GSTZ1 mRNA, in Tissues (PMID 25641855)
- [Piperonyl Butoxide results in increased response to insecticide] which results in increased susceptibility to the compound, in Body Regions (PMID 26782704)

Compound: Chlorpyrifos (MeSH D004390)
